DGCR6L (DiGeorge syndrome critical region gene 6-like)
Signalling relations curated in SPIKE. Organism: Homo sapiens.

- Interacts with: KRT19 (IP) [PMID 16189514]; KRT15 (IP) [PMID 16189514]; MBIP (IP) [PMID 16189514]; KCNRG (IP) [PMID 16189514]; ZNF446 (Y2H) [PMID 17145710]; NECAB2 (IP) [PMID 16713569]; TRIM13 (Y2H) [PMID 17145710]; DTNBP1 (IP) [PMID 16189514]